microRNA: hsa-miR-4675
Species: Homo sapiens
Database: miRTarBase
Content: experimentally tested microRNA to target interactions; genes are those of the organism named

Weak evidence from HITS-CLIP, PMID 19536157 (6):
DAO HLA-B PTGS1 SLC2A8 SLC39A11 ZSCAN25

Weak evidence from HITS-CLIP, PMID 23313552 (3):
ARHGEF18, COX6B1, WARS1

Weak evidence from HITS-CLIP, PMID 23824327 (6):
ELK1, GDE1, MED28, POU2F3, RAD54L2, TIAL1

Weak evidence from HITS-CLIP, PMID 24906430 (1):
- THRA (thyroid hormone receptor alpha)

Weak evidence from HITS-CLIP, PMID 27418678 (1):
PRRT2

Weak evidence from PAR-CLIP, PMID 20371350 (4):
- DMRT2 (doublesex and mab-3 related transcription factor 2)
- PEX26 (peroxisomal biogenesis factor 26)
- RNF4 (ring finger protein 4)
- TAF8 (TATA-box binding protein associated factor 8)

Weak evidence from PAR-CLIP, PMID 22012620 (5):
FADS6, DBN1, SERF1B, ANXA11, SERF1A

Weak evidence from PAR-CLIP, PMID 22100165 (1):
TIMM8B

Weak evidence from PAR-CLIP, PMID 23446348 (2):
SPTBN2, PALM2AKAP2

Weak evidence from PAR-CLIP, PMID 23592263 (15):
HMGA1, ZBTB39, PHF19, RHOA, PLXND1, BCL7B, BARHL1, POM121C, ABCC5, SLC35H1, KBTBD12, DDX39B, TMEM91, MLLT1, CCNF

Weak evidence from PAR-CLIP, PMID 24398324 (1):
MAPK1

Weak evidence from PAR-CLIP, PMID 26701625 (22):
- AKT1S1 (AKT1 substrate 1)
- MBD3 (methyl-CpG binding domain protein 3)
- ADGRL1 (adhesion G protein-coupled receptor L1)
- FGF19 (fibroblast growth factor 19)
- CELF1 (CUGBP Elav-like family member 1)
- COL1A1 (collagen type I alpha 1 chain)
- ADM2 (adrenomedullin 2)
- TRIM28 (tripartite motif containing 28)
- CLDN4 (claudin 4)
- FBXW8 (F-box and WD repeat domain containing 8)
- KMT2A (lysine methyltransferase 2A)
- BARX2 (BARX homeobox 2)
- FOXK1 (forkhead box K1)
- INAFM1 (InaF motif containing 1)
- MAP1S (microtubule associated protein 1S)
- FBRS (fibrosin)
- PTPA (protein phosphatase 2 phosphatase activator)
- PKM (pyruvate kinase M1/2)
- SBF1 (SET binding factor 1)
- SLC7A1 (solute carrier family 7 member 1)
- ZMIZ2 (zinc finger MIZ-type containing 2)
- ASGR2 (asialoglycoprotein receptor 2)

Weak evidence from PAR-CLIP, PMID 27292025 (7):
EIF5AL1 ORC6 UBALD2 SKI TESPA1 ABCG8 SLC12A7
